Kinetic measurements of one enzymatic reaction
Rhodococcus erythropolis: 3-oxosteroid 1-dehydrogenase (EC 1.3.99.4), kstD3 (A9QAE5). Source: 3-Keto-5alpha-steroid Delta(1)-dehydrogenase from Rhodococcus erythropolis SQ1 and its orthologue in Mycobacterium tuberculosis H37Rv are highly specific enzymes that function in cholesterol catabolism (PMID 18031290).
  - forward direction; cofactor FAD; rate law Michaelis-Menten; recombinant; pH 7.4, 30 °C; concentration(2,6-Dichloroindophenol) 8e-05 M, Km(5alpha-Pregnane-3,20-dione) 1.4e-05 ± 4e-06 M
Rhodococcus erythropolis: 3-oxosteroid 1-dehydrogenase (EC 1.3.99.4), kstD2 (Q8RLT5). Source: 3-Keto-5alpha-steroid Delta(1)-dehydrogenase from Rhodococcus erythropolis SQ1 and its orthologue in Mycobacterium tuberculosis H37Rv are highly specific enzymes that function in cholesterol catabolism (PMID 18031290).
  - forward direction; cofactor FAD; rate law Michaelis-Menten; recombinant; pH 7.4, 30 °C; Km(5alpha-Pregnane-3,20-dione) 7e-06 ± 1e-06 M, concentration(2,6-Dichloroindophenol) 8e-05 M
Rhodococcus erythropolis: 3-oxosteroid 1-dehydrogenase (EC 1.3.99.4), kstD1 (Q9RA02). Source: 3-Keto-5alpha-steroid Delta(1)-dehydrogenase from Rhodococcus erythropolis SQ1 and its orthologue in Mycobacterium tuberculosis H37Rv are highly specific enzymes that function in cholesterol catabolism (PMID 18031290).
  - forward direction; cofactor FAD; rate law Michaelis-Menten; recombinant; pH 7.4, 30 °C; Km(5alpha-Pregnane-3,20-dione) 2.1e-05 ± 5e-06 M, concentration(2,6-Dichloroindophenol) 8e-05 M

Reaction: 2,6-Dichloroindophenol + 5alpha-Pregnane-3,20-dione <-> Reduced 2,6-dichlorophenolindophenol + 5alpha-Pregn-1-ene-3,20-dione (SABIO-RK)